Relations of Homo sapiens GPR171 in Comparative Toxicogenomics Database, through Pathway Commons

GPR171 is affected by (-)-demecolcine [PMID 23649840]; nickel atom [PMID 23195993, 24768652, 25583101]; paracetamol [PMID 26690555]; valproic acid [PMID 29154799].